Text mining of the figure suggests these Homo sapiens genes: PTCH1, SMO, GLI1, AN

Caption: Hedgehog signaling pathway in cancers -Type II- Autocrine Ligand-dependent cancers
Paper: Hedgehog signaling pathway: A novel target for cancer therapy: Vismodegib, a promising therapeutic option in treatment of basal cell carcinomas. Afroz Abidi. Indian J Pharmacol. 2014 Jan-Feb;46(1):3-12. PMC3912804, F2b
Pathway figure: Hedgehog signaling pathway in cancers -Type II- Autocrine Ligand-dependent cancers
